# CDH3
Type: protein
Organism: Homo sapiens
Identifier: P22223
Protein name: Cadherin-3

Curated causal relations that act on it:
- ARVCF (Splicing regulator ARVCF) stabilizes CDH3 by binding.
  Evidence (PMID 14610055; Homo sapiens, HCT-116 cell): To clarify the role of p120 in mammalian cells, we have knocked down p120 with siRNA in cells expressing epithelial (E-), placental (P-), neuronal (N-), and vascular endothelial (VE-) cadherins. We report that each of these cadherins, as well as α- and β-catenins, were rapidly degraded in the absence of p120, resulting in loss of cell–cell adhesion. The effect was clearly dose dependent, indicating that p120 expression levels may directly determine cadherin levels. Degradation of p120-uncoupled cadherin occurred after its arrival at the surface, indicating that p120 regulates cadherin turnover at the level of internalization or recycling. p120 homologues ARVCF and δ-catenin could substitute for p120, so at least one family member is likely required to maintain adhesion. Thus, cadherin complexes are rapidly turned over and degraded in mammalian cells in the absence of direct interaction with p120 or a p120 family member.
- CTNND1 (Catenin delta-1) stabilizes CDH3 by binding.
  Evidence (PMID 14610055; Homo sapiens, HUAEC cell): To clarify the role of p120 in mammalian cells, we have knocked down p120 with siRNA in cells expressing epithelial (E-), placental (P-), neuronal (N-), and vascular endothelial (VE-) cadherins. We report that each of these cadherins, as well as α- and β-catenins, were rapidly degraded in the absence of p120, resulting in loss of cell–cell adhesion. The effect was clearly dose dependent, indicating that p120 expression levels may directly determine cadherin levels. Degradation of p120-uncoupled cadherin occurred after its arrival at the surface, indicating that p120 regulates cadherin turnover at the level of internalization or recycling. p120 homologues ARVCF and δ-catenin could substitute for p120, so at least one family member is likely required to maintain adhesion. Thus, cadherin complexes are rapidly turned over and degraded in mammalian cells in the absence of direct interaction with p120 or a p120 family member.
- CTNND2 (Catenin delta-2) stabilizes CDH3 by binding.
  Evidence (PMID 14610055; Homo sapiens, HCT-116 cell): To clarify the role of p120 in mammalian cells, we have knocked down p120 with siRNA in cells expressing epithelial (E-), placental (P-), neuronal (N-), and vascular endothelial (VE-) cadherins. We report that each of these cadherins, as well as α- and β-catenins, were rapidly degraded in the absence of p120, resulting in loss of cell–cell adhesion. The effect was clearly dose dependent, indicating that p120 expression levels may directly determine cadherin levels. Degradation of p120-uncoupled cadherin occurred after its arrival at the surface, indicating that p120 regulates cadherin turnover at the level of internalization or recycling. p120 homologues ARVCF and δ-catenin could substitute for p120, so at least one family member is likely required to maintain adhesion. Thus, cadherin complexes are rapidly turned over and degraded in mammalian cells in the absence of direct interaction with p120 or a p120 family member.
- calcium(2+) (small molecule) up-regulates the activity of CDH3 by chemical activation.
  Evidence (PMID 22535893; Homo sapiens): Cadherins are Ca(2+)-dependent cell-cell adhesion molecules that play critical roles in animal morphogenesis.